# ADGRL3
Organism: Homo sapiens
Identifier: Q9HAR2
Protein name: Adhesion G protein-coupled receptor L3

Regulation collected from pathway and interaction resources:
FLRT3 (Leucine-rich repeat transmembrane protein FLRT3) acts on ADGRL3 [CellChatDB, CellPhoneDB, DIP, HINT, ICELLNET, IntAct; PMID 25728924, 27091502, 34022279, 35907405, 26235030, 22405201, 30477585]
FLRT2 (Leucine-rich repeat transmembrane protein FLRT2) acts on ADGRL3 [CellChatDB, CellPhoneDB, ICELLNET; PMID 25728924, 27091502, 34022279, 35907405, 22405201, 30477585]
TENM2 (Teneurin-2) acts on ADGRL3 [CellChatDB, CellPhoneDB, HINT, ICELLNET; PMID 25728924, 27091502, 34022279, 35907405, 32358586, 24273166]
FLRT1 (Leucine-rich repeat transmembrane protein FLRT1) acts on ADGRL3 [CellChatDB, CellPhoneDB, ICELLNET; PMID 25728924, 27091502, 34022279, 35907405, 22405201]
TENM1 (Teneurin-1) acts on ADGRL3 [CellChatDB, CellPhoneDB, ICELLNET; PMID 25728924, 27091502, 34022279, 35907405, 24273166]
TENM3 (Teneurin-3) acts on ADGRL3 [CellChatDB, CellPhoneDB, ICELLNET; PMID 25728924, 27091502, 34022279, 35907405, 24273166]
TENM4 (Teneurin-4) acts on ADGRL3 [CellChatDB, CellPhoneDB, ICELLNET; PMID 25728924, 27091502, 34022279, 35907405, 24273166]
FLRT1+TENM3 complex acts on ADGRL3 [CellChatDB, CellPhoneDB; PMID 25728924, 27091502, 34022279, 35907405]
FLRT3+TENM3 complex acts on ADGRL3 [CellChatDB, CellPhoneDB; PMID 25728924, 27091502, 34022279, 35907405]
UNC5A (Netrin receptor UNC5A) acts on ADGRL3 [CellChatDB, CellPhoneDB; PMID 25728924, 27091502, 34022279, 35907405]
FLRT2+UNC5D complex acts on ADGRL3 [ICELLNET; PMID 27091502]
AR (Androgen receptor) regulates transcription of ADGRL3 [HTRIdb; PMID 20610535]

Intercellular roles and location: adhesion, cell surface, extracellular, matrix adhesion, plasma membrane, plasma membrane transmembrane, receptor, transmembrane